Engineered biosynthetic pathway for salivabactin production in E
Engineering Escherichia coli for the Production of the PK/NRP Hybrid Antibiotic Salivabactin. Yoo-Sung Ko, et al. ACS Sustain Chem Eng. 2025 Jul 14;13(27). PMC12360414, F1

Schematic representation of the engineered biosynthetic pathway for salivabactin production in E. coli. Key biosynthetic enzymes are shown with their functional domains: A, adenylation; ACP, acyl-carrier protein; AT, acyltransferase; Cy, heterocyclization; DH, dehydratase; KR, ketoreductase; KS, ketosynthase; PCP, peptidyl-carrier protein; PPT, 4’-phosphopantetheinyl transferase; TE, thioesterase. Abbreviations: PPP, pentose phosphate pathway; E4P, erythrose-4-phosphate; PEP, phosphoenolpyruvate; DAHP, 3-deoxy-D-arabinoheptulosonate-7-phosphate; SHIK, shikimate; 4-HBA, 4-hydroxybenzoic acid; Cys, l-cysteine

Text mining of the figure suggests these Homo sapiens genes: ACP1, ACP2, ACP3
